Pathway figure: MiRNA targeted the signaling pathways of upregulated genes from macrophages in ruptured atherosclerotic plaque
Paper: Effects of statin on circulating microRNAome and predicted function regulatory network in patients with unstable angina. Jingjin Li, et al. BMC Med Genomics. 2015;8:12. PMC4364658, F3

Caption: MiRNA targeted the signaling pathways of upregulated genes from macrophages in ruptured atherosclerotic plaque. The data which compared macrophage in ruptured atherosclerotic plaque with in stable plaque were obtained from GEO database. SAM was used to analyze the significantly differentially expressed genes (FDR<0.05). Those genes enriched pathways and miRNA target gene pathways were clustered by DAVID based on Reactome pathway. A: Whole blood miRNAs target pathways. B: plasma miRNAs target pathways. Illustration combined the miRNA target pathways which were also involved in the coronary atherosclerosis plaque.
